MNXR144671: Inositol phosphorylceramide synthase (ceramide-2, 24C), yeast-specific

Reaction: 100 N-tetracosanoyl-(4R)-hydroxysphinganine + 1-Phosphatidyl-myo-inositol = Inositol phosphorylceramide, ceramide-2 (24C), yeast-specific + 1,2-Diacylglycerol, yeast-specific
Not balanced or not checked.
Compounds:
- N-tetracosanoyl-(4R)-hydroxysphinganine (MNXM64019; chebi:52979), C42H85NO4, charge 0, SMILES CCCCCCCCCCCCCCCCCCCCCCCC(=O)N[C@@H](CO)[C@H](O)[C@H](O)CCCCCCCCCCCCCC
- 1-Phosphatidyl-myo-inositol (MNXM730340; seedM:cpd11822)
- Inositol phosphorylceramide, ceramide-2 (24C), yeast-specific (MNXM8738; seedM:cpd15245)
- 1,2-Diacylglycerol, yeast-specific (MNXM90149; seedM:cpd15192)

The same reaction in each source database:
- ModelSEED rxn09597 (Inositol phosphorylceramide synthase (ceramide-2, 24C), yeast-specific; IPCS224_SC): 0.01 1-Phosphatidyl-myo-inositol + Ceramide-2 Phytosphingosine:n-C24:0) = 0.01 1,2-Diacylglycerol, yeast-specific + 0.01 Inositol phosphorylceramide, ceramide-2 (24C), yeast-specific
